UPR signaling pathway
Endoplasmic reticulum stress and therapeutic strategies in metabolic, neurodegenerative diseases and cancer. Siqi Yuan, et al. Mol Med. 2024;30(NA). PMC10956371, F1

Summary of UPR signaling pathway. Under homeostatic conditions, PERK, IRE1, and ATF6 bind to immunoglobulin binding protein (Bip), inhibiting their activity. During ER stress, Bip dissociates, and PERK, IRE1, and ATF6 become activated. PERK dimerises and phosphorylates eIF2α, impeding the assembly of 80 S ribosomes, resulting in the inhibition of protein translation. Additionally, eIF2α induces the translation of activating transcription factor 4 (ATF4) and activates enhancer-binding protein C/EBP homologous protein (CHOP) expression, culminating in the induction of apoptosis. Activated IRE1 dimerises and triggers its endonuclease activity, leading to the degradation of mRNA in the ER and a consequent reduction in protein biosynthesis. Simultaneously, IRE1 cleaves the transcript encoding X box-binding protein 1 (XBP1), inducing endoplasmic reticulum-associated degradation (ERAD) gene expression, accelerating protein folding, and facilitating the degradation of misfolded proteins. ATF6 translocates to the Golgi, where it undergoes cleavage and activation by the S1 and S2 proteases, thereby activating the transcription of UPR target genes. (ER stress, endoplasmic reticulum stress; UPR, unfolded protein response; PERK, protein kinase R-like endoplasmic reticulum kinase; IRE1, inositol-requiring enzyme 1; ATF6, activating transcription factor 6; ATF4, activating transcription factor 4; Bip, immunoglobulin binding protein; eIF2α, eukaryotic initiation factor 2α; CHOP, enhancer-binding protein C/EBP homologous protein; XBP1, X box-binding protein 1; ERAD, endoplasmic reticulum-associated degradation.)

Candidate Homo sapiens genes, from OCR of the figure and alias matching: ATF6, EIF2A, XBP1, ATF4
